glycolysis I (from glucose 6-phosphate) (MetaCyc pathway; reactions matched in BKMS-react)

1. 2-phospho-D-glycerate = 3-phospho-D-glycerate
   enzyme: phosphoglycerate mutase (2,3-diphosphoglycerate-dependent) (EC 5.4.2.11) [Homo sapiens PGAM1, PGAM2, PGAM4, BPGM; Mus musculus Pgam1, Pgam2, Bpgm; Saccharomyces cerevisiae S288C GPM1, GPM2, GPM3; Escherichia coli K-12 gpmA; Arabidopsis thaliana gpmA1, gpmA2]; phosphoglycerate mutase (2,3-diphosphoglycerate-independent) (EC 5.4.2.12) [Escherichia coli K-12 gpmI; Arabidopsis thaliana PGM1, PGM2; Bacillus subtilis subsp. subtilis str. 168 gpmI]
   note: natural substrates
   ids: KEGG R01518; MetaCyc 3PGAREARR-RXN,RXN-15513; SABIO-RK 7641; BRENDA BR17
2. 2-phospho-D-glycerate = phosphoenolpyruvate + H2O
   enzyme: phosphopyruvate hydratase (EC 4.2.1.11) [Homo sapiens ENO4, ENO1, ENO3, ENO2; Mus musculus Eno4, Eno1, Eno3, Eno2; Saccharomyces cerevisiae S288C ENO1, ENO2, ERR1, ERR2, ERR3; Escherichia coli K-12 eno; Arabidopsis thaliana ENO1, ENO2, ENO3; Bacillus subtilis subsp. subtilis str. 168 eno]
   note: natural substrates
   ids: KEGG R00658; MetaCyc 2PGADEHYDRAT-RXN; SABIO-RK 8; BRENDA BR3384
3. D-fructose 1,6-bisphosphate + H2O = D-fructose 6-phosphate + phosphate
   enzyme: fructose-bisphosphatase (EC 3.1.3.11) [Homo sapiens FBP1, FBP2; Mus musculus Fbp1, Fbp2; Saccharomyces cerevisiae S288C FBP1; Escherichia coli K-12 fbp, yggF, glpX; Arabidopsis thaliana CFBP1, CYFBP; Bacillus subtilis subsp. subtilis str. 168 fbp, glpX]; N-acylneuraminate-9-phosphatase (EC 3.1.3.29) [Homo sapiens NANP; Mus musculus Nanp]; sedoheptulose-bisphosphatase (EC 3.1.3.37) [Saccharomyces cerevisiae S288C SHB17; Arabidopsis thaliana At3g55800]; 3'(2'),5'-bisphosphate nucleotidase (EC 3.1.3.7) [Homo sapiens BPNT1, BPNT2; Mus musculus Bpnt1, Bpnt2; Saccharomyces cerevisiae S288C MET22; Escherichia coli K-12 cysQ; Arabidopsis thaliana SAL1, SAL2, SAL3, SAL4, AHL, At4g05090; Bacillus subtilis subsp. subtilis str. 168 nrnA]
   note: natural substrates
   ids: KEGG R00762,R04780; MetaCyc F16BDEPHOS-RXN; SABIO-RK 10378,1117; BRENDA BR19198
4. D-fructose 1,6-bisphosphate = glycerone phosphate + D-glyceraldehyde 3-phosphate
   enzyme: fructose-bisphosphate aldolase (EC 4.1.2.13) [Homo sapiens ALDOA, ALDOB, ALDOC; Mus musculus Aldoa, Aldob, Aldoc; Saccharomyces cerevisiae S288C FBA1; Escherichia coli K-12 fbaB, fbaA; Arabidopsis thaliana FBA4, FBA5, FBA6, FBA7, FBA8, FBA1, FBA2, FBA3; Bacillus subtilis subsp. subtilis str. 168 fbaA]; tagatose-bisphosphate aldolase (EC 4.1.2.40) [Escherichia coli K-12 gatY, kbaY]
   note: natural substrates
   ids: KEGG R01068,R01070; MetaCyc F16ALDOLASE-RXN; SABIO-RK 1338,3; BRENDA BR344,BS398846
5. alpha-D-glucose 6-phosphate = beta-D-fructofuranose 6-phosphate
   enzyme: glucose-6-phosphate isomerase (EC 5.3.1.9) [Homo sapiens GPI; Mus musculus Gpi; Saccharomyces cerevisiae S288C PGI1; Escherichia coli K-12 pgi; Arabidopsis thaliana PGI1, PGIC; Bacillus subtilis subsp. subtilis str. 168 pgi]
   note: reversible; natural substrates
   ids: KEGG R02740; MetaCyc PGLUCISOM-RXN; BRENDA BR240
6. ATP + pyruvate = ADP + phosphoenolpyruvate
   enzyme: pyruvate kinase (EC 2.7.1.40) [Homo sapiens PKM, PKLR; Mus musculus Pkm, Pklr; Saccharomyces cerevisiae S288C CDC19, PYK2; Escherichia coli K-12 pykF, pykA; Arabidopsis thaliana At4g26390, PKP1, PKP2, PKP3, PKP4; Bacillus subtilis subsp. subtilis str. 168 pyk]
   note: natural substrates
   ids: KEGG R00200; MetaCyc PEPDEPHOS-RXN; SABIO-RK 9; BRENDA BR47778
7. ATP + pyruvate + H2O = AMP + phosphoenolpyruvate + phosphate
   enzyme: pyruvate kinase (EC 2.7.1.40) [Homo sapiens PKM, PKLR; Mus musculus Pkm, Pklr; Saccharomyces cerevisiae S288C CDC19, PYK2; Escherichia coli K-12 pykF, pykA; Arabidopsis thaliana At4g26390, PKP1, PKP2, PKP3, PKP4; Bacillus subtilis subsp. subtilis str. 168 pyk]; pyruvate, water dikinase (EC 2.7.9.2) [Escherichia coli K-12 ppsA]
   note: multi-step reaction; natural substrates, multi-step reaction
   ids: KEGG R00199; MetaCyc PEPSYNTH-RXN; SABIO-RK 148; BRENDA BR48097
8. [HPr protein]-Npi-phospho-L-histidine + D-glucopyranose = D-glucopyranose 6-phosphate + [HPr]-L-histidine
   enzyme: protein-Npi-phosphohistidine-D-glucose phosphotransferase (EC 2.7.1.199) [Escherichia coli K-12 ptsG; Bacillus subtilis subsp. subtilis str. 168 ptsG]
   note: natural substrates, protein
   ids: MetaCyc TRANS-RXN-157
9. ATP + 3-phospho-D-glycerate = ADP + 3-phospho-D-glyceroyl phosphate
   enzyme: phosphoglycerate kinase (GTP) (EC 2.7.2.10); phosphoglycerate kinase (EC 2.7.2.3) [Homo sapiens PGK1, PGK2; Mus musculus Pgk1, Pgk2; Saccharomyces cerevisiae S288C PGK1; Escherichia coli K-12 pgk; Arabidopsis thaliana PGK1, At1g56190, PGK3; Bacillus subtilis subsp. subtilis str. 168 pgk]
   note: natural substrates
   ids: KEGG R01512; MetaCyc PHOSGLYPHOS-RXN; SABIO-RK 6,7644; BRENDA BR47826,BS422744
10. D-glyceraldehyde 3-phosphate + phosphate + NAD+ = 3-phospho-D-glyceroyl phosphate + NADH + H+
   enzyme: glyceraldehyde-3-phosphate dehydrogenase (phosphorylating) (EC 1.2.1.12) [Homo sapiens GAPDHS, GAPDH; Mus musculus Gapdhs, Gapdh; Saccharomyces cerevisiae S288C TDH1, TDH2, TDH3; Escherichia coli K-12 gapA; Arabidopsis thaliana GAPC1, GAPC2, GAPCP1, GAPCP2; Bacillus subtilis subsp. subtilis str. 168 gapA]; glyceraldehyde-3-phosphate dehydrogenase (NADP+) (phosphorylating) (EC 1.2.1.13) [Arabidopsis thaliana GAPA1, GAPA2, GAPB]; glyceraldehyde-3-phosphate dehydrogenase (NAD(P)+) (phosphorylating) (EC 1.2.1.59) [Bacillus subtilis subsp. subtilis str. 168 gapB]; glyceraldehyde-3-phosphate dehydrogenase (NADP+) (EC 1.2.1.9) [Arabidopsis thaliana ALDH11A3]
   note: NADP+ (ec 1.2.1.59, see R01063); natural substrates
   ids: KEGG R01061; MetaCyc GAPDHSYNEC-RXN_WOP,GAPOXNPHOSPHN-RXN; SABIO-RK 5,7844; BRENDA BR1125_WOP,BS424785
11. D-Glyceraldehyde 3-phosphate = glycerone phosphate
   enzyme: triose-phosphate isomerase (EC 5.3.1.1) [Homo sapiens TPI1; Mus musculus Tpi1; Saccharomyces cerevisiae S288C TPI1; Escherichia coli K-12 tpiA; Arabidopsis thaliana TIM, CTIMC; Bacillus subtilis subsp. subtilis str. 168 tpiA]
   note: natural substrates
   ids: KEGG R01015; MetaCyc TRIOSEPISOMERIZATION-RXN; SABIO-RK 4; BRENDA BR219
12. ATP + beta-D-fructofuranose 6-phosphate = ADP + beta-D-fructofuranose 1,6-bisphosphate
   enzyme: 6-phosphofructo-2-kinase (EC 2.7.1.105) [Homo sapiens PFKFB1, PFKFB2, PFKFB3, PFKFB4; Mus musculus Pfkfb1, Pfkfb2, Pfkfb4; Saccharomyces cerevisiae S288C PFK26, PFK27, YLR345W; Arabidopsis thaliana FKFBP]; 6-phosphofructokinase (EC 2.7.1.11) [Homo sapiens PFKL, PFKM, PFKP; Mus musculus Pfkl, Pfkm, Pfkp; Saccharomyces cerevisiae S288C PFK1, PFK2; Escherichia coli K-12 pfkA, pfkB; Arabidopsis thaliana PFK1, PFK2, PFK3, PFK4, PFK5, PFK6, PFK7; Bacillus subtilis subsp. subtilis str. 168 pfkA]; tagatose-6-phosphate kinase (EC 2.7.1.144); ADP-specific phosphofructokinase (EC 2.7.1.146)
   note: natural substrates
   ids: KEGG R00756,R04779; MetaCyc 6PFRUCTPHOS-RXN; SABIO-RK 1113,12923,2; BRENDA BR47724,BS357047
Gene names in square brackets are Swiss-Prot proteins with that EC number.